Leukotriene C4
Canis lupus familiaris, Comparative Toxicogenomics Database, MeSH D017997

Interactions in context:
- ABCC1 protein affects the transport of Leukotriene C4 (PMID 12516967)
- ABCC2 protein affects the transport of Leukotriene C4 (PMID 15507541)
